Pathway: heme O biosynthesis
Organism: Teredinibacter turnerae (strain ATCC 39867 / T7901)

Class: Porphyrin-containing compound metabolism

Sub-pathway: heme O from protoheme
Step 1 of 1: Protoheme IX farnesyltransferase, gene cyoE (TERTU_0086), UniProt C5BKU5, EC 2.5.1.141
  heme b + (2E,6E)-farnesyl diphosphate + H2O = Fe(II)-heme o + diphosphate [RHEA:28070]
  Location: Cell inner membrane; Multi-pass membrane protein
  Function: Converts heme B (protoheme IX) to heme O by substitution of the vinyl group on carbon 2 of heme B porphyrin ring with a hydroxyethyl farnesyl side group.
  Evidence for the pathway: by sequence model
